MNXR158795: Steryl-Ester Acylhydrolase

Reaction: Cholesterol-Ester-Hexacosa (MNXM1092262) + H2O (WATER) = hexacosanoate (MNXM1833) + cholesterol (MNXM726122)
Not balanced or not checked.

The same reaction in each source database:
- BiGG HMR_3718 (Steryl-Ester Acylhydrolase): H+ + Chsterol c + Hexacosanoate  n C260  C26H51O2 = H2O H2O + Cholesterol-Ester-Hexacosa
